Organism: Rattus norvegicus
Source: PhosphoSitePlus regulatory sites

Modified sites with a known effect (7):
- K161 sumoylation: IINLPGSkKGSQECF | domain MoCF_biosynth | function: molecular association, regulation | protein binding: gephyrin (disrupted) | PMID 35307349
- S281 phosphorylation: ASLSTTPsESPRAQA | function: molecular association, regulation | process: neural plasticity | protein binding: gephyrin (disrupted) | note: regulation of postsynaptic gephyrin cluster size via Calpain degradation | PMID 23408424; 35307349
- S283 phosphorylation: LSTTPSEsPRAQATS | function: protein stabilization; protein conformation | process: neural plasticity; signaling pathway regulation | note: GABA-R signaling-regulates GABA-R diffusion and binding at synapses | PMID 23408424; 25093719; 31835170
- T289 phosphorylation: ESPRAQAtSRLSTAS | function: molecular association, regulation | protein binding: gephyrin (induced) | note: oligomerization | PMID 22778260
- S290 phosphorylation: SPRAQATsRLSTASC | function: molecular association, regulation | protein binding: gephyrin (induced) | note: oligomerization | PMID 22778260
- S337 phosphorylation: NILRASHsAVDITKV | process: neural plasticity | note: promoted activity dependent inhibitory synapse formation and cluster size regulation | PMID 25535349
- K756 sumoylation: EQYVELHkGEVVDVM | domain MoeA_C | function: molecular association, regulation | protein binding: gephyrin (disrupted) | PMID 35307349

Protein: Gphn (gephyrin)
Protein type: Adaptor/scaffold; EC 2.10.1.1; EC 2.7.7.75
UniProt: Q03555
